3,7,11-trimethyldodeca-2,6,10-trienoic acid hexadecylamide
Mus musculus, Comparative Toxicogenomics Database, MeSH C509502

Interactions in context:
- [3,7,11-trimethyldodeca-2,6,10-trienoic acid hexadecylamide binds to and results in decreased activity of RPE65 protein] which results in decreased abundance of Retinaldehyde (PMID 16411761)
